Relations of Homo sapiens HUS1 in Comparative Toxicogenomics Database, through Pathway Commons
Pathway Commons computed the links between genes from records about chemicals. Many just mean that two genes share a chemical or a treatment in the cited papers.

HUS1 has its state changed by AQP7 [PMID 11972053, 32406909]; AQP9 [PMID 11972053, 19341753, 32406909]; AS3MT [PMID 28537708, 32406909]; CTSL [PMID 23968587, 32406909]; GSTO1 [PMID 16930657, 32406909]; PNP [PMID 12928150, 19248796, 32406909]; SLCO1B1 [PMID 16479312, 32406909].
HUS1 is affected by 17beta-hydroxy-17-methylestra-4,9,11-trien-3-one [PMID 19318562]; Arsenic [PMID 25304211]; Arsenic Trioxide [PMID 22521957]; CGP 52608 [PMID 28238834]; N(alpha)-methyl-L-tryptophan [PMID 31054353]; Nonidet P-40 [PMID 26552463]; amiodarone [PMID 19774075]; aristolochic acid A [PMID 33212167]; arsenite(3-) [PMID 32406909]; atrazine [PMID 18522720, 22378314, 25929836]; benzo[a]pyrene [PMID 27901495]; cisplatin [PMID 27594783, 30871063]; copper(II) oxide [PMID 22077320]; cyclosporin A [PMID 25562108]; cylindrospermopsin [PMID 23726867]; isotretinoin [PMID 20436886]; ivermectin [PMID 32959892]; methyl methanesulfonate [PMID 23649840]; myristicin [PMID 24792648]; ozone [PMID 35430440]; phenobarbital [PMID 19159669]; rotenone [PMID 18191903]; sunitinib [PMID 31533062]; theophylline [PMID 18951874]; urethane [PMID 28818685].
HUS1 is affected by valproic acid [PMID 20585447, 25979313].
HUS1 is in a complex with G3BP1; RORA.